Organism: Danio rerio (Zebrafish) (Brachydanio rerio)

Member: Glucose-6-phosphatase 3, gene g6pc3, UniProt A1A5Z0, EC 3.1.3.9
  D-glucose 6-phosphate + H2O = D-glucose + phosphate [RHEA:16689]
  Location: Endoplasmic reticulum membrane; Multi-pass membrane protein
Member: Triosephosphate isomerase A, gene tpi1a, UniProt Q1MTI4, EC 5.3.1.1, 4.2.3.3
  dihydroxyacetone phosphate = methylglyoxal + phosphate [RHEA:17937]
  D-glyceraldehyde 3-phosphate <=> dihydroxyacetone phosphate [RHEA:18585]
  Location: Cytoplasm
  Evidence for the pathway: by sequence model
Member: Triosephosphate isomerase B, gene tpi1b, UniProt Q90XG0, EC 5.3.1.1, 4.2.3.3
  dihydroxyacetone phosphate = methylglyoxal + phosphate [RHEA:17937]
  D-glyceraldehyde 3-phosphate <=> dihydroxyacetone phosphate [RHEA:18585]
  Location: Cytoplasm
  Function: Triosephosphate isomerase is an extremely efficient metabolic enzyme that catalyzes the interconversion between dihydroxyacetone phosphate (DHAP) and D-glyceraldehyde-3-phosphate (G3P) in glycolysis and gluconeogenesis.
  Function: It is also responsible for the non-negligible production of methylglyoxal a reactive cytotoxic side-product that modifies and can alter proteins, DNA and lipids.
  Evidence for the pathway: by sequence model

Pathway: gluconeogenesis (carbohydrate biosynthesis) in Danio rerio (Zebrafish) (Brachydanio rerio).
